Anhydroglycinol (cpd07089) in ModelSEED biochemistry

formula C15H10O4, charge 0, mass 254.0; SMILES Oc1ccc2c(c1)OCc1c-2oc2cc(O)ccc12; InChIKey WYIDBNAGSMCMET-UHFFFAOYSA-N

Synonyms: 3,9-Dihydroxypterocarpen; 3,9-dihydroxypterocarp-6a-en

KEGG C10200; MetaCyc CPD-11782

Formed in:
- 2'-Hydroxydihydrodaidzein <=> H2O + Anhydroglycinol (rxn22015)
- 4 H+ + Coumestrol => H2O + Anhydroglycinol (rxn33772)
Consumed in:
- Anhydroglycinol => H+ + Daidzein (rxn07539)
- Anhydroglycinol => Coumestrol (rxn07540)